Organism: Arabidopsis thaliana
Source: PlantRegMap (part 3 of 8)

- HB24 (AT2G18350), homeobox protein 24: ChIP-seq (seedling)
- AT2G18400, ribosomal protein L6 family protein: ChIP-seq (seedling)
- AT2G18410, elongator complex protein: ChIP-seq (seedling)
- GUT15 (AT2G18440), ncRNA: ChIP-seq (seedling)
- SDH1-2 (AT2G18450), succinate dehydrogenase 1-2: ChIP-seq (seedling)
- LCV3 (AT2G18460), uncharacterized protein: ChIP-seq (seedling)
- AT2G18740, Small nuclear ribonucleoprotein family protein: ChIP-seq (seedling)
- AT2G18860, Syntaxin/t-SNARE family protein: ChIP-seq (seedling)
- LKP2 (AT2G18915), LOV KELCH protein 2: ChIP-seq (seedling)
- AT2G18940, Tetratricopeptide repeat (TPR)-like superfamily protein: ChIP-seq (seedling)
- SLP3 (AT2G19170), subtilisin-like serine protease 3: ChIP-seq (seedling)
- AT2G19270, mitotic checkpoint protein PRCC-carboxy-term protein: ChIP-seq (seedling)
- AT2G19280, Pentatricopeptide repeat (PPR) superfamily protein: ChIP-seq (seedling)
- AT2G19310, HSP20-like chaperones superfamily protein: ChIP-seq (seedling)
- AT2G19390, serine/arginine repetitive matrix protein: ChIP-seq (seedling)
- RECA2 (AT2G19490), recA DNA recombination family protein: ChIP-seq (seedling)
- PRMT1A (AT2G19670), protein arginine methyltransferase 1A: ChIP-seq (seedling)
- AT2G19680, Mitochondrial ATP synthase subunit G protein: ChIP-seq (seedling)
- AT2G19700, uncharacterized protein: ChIP-seq (seedling)
- AT2G19710, Regulator of Vps4 activity in the MVB pathway protein: ChIP-seq (seedling)
- AT2G19740, Ribosomal protein L31e family protein: ChIP-seq (seedling)
- AT2G19780, Leucine-rich repeat (LRR) family protein: ChIP-seq (seedling)
- MIOX2 (AT2G19800), myo-inositol oxygenase 2: ChIP-seq (seedling)
- HXK2 (AT2G19860), hexokinase 2: ChIP-seq (seedling)
- AT2G19940, Putative N-acetyl-gamma-glutamyl-phosphate reductase: ChIP-seq (seedling)
- AT2G20060, Ribosomal protein L4/L1 family: ChIP-seq (seedling)
- LCV1 (AT2G20130), uncharacterized protein: ChIP-seq (seedling)
- RPT2b (AT2G20140), AAA-type ATPase family protein: ChIP-seq (seedling)
- CLASP (AT2G20190), CLIP-associated protein: ChIP-seq (seedling)
- AT2G20250, uncharacterized protein: ChIP-seq (seedling)
- AT2G20280, Zinc finger C-x8-C-x5-C-x3-H type family protein: ChIP-seq (seedling)
- ALE2 (AT2G20300), Protein kinase superfamily protein: ChIP-seq (seedling)
- AT2G20360, NAD(P)-binding Rossmann-fold superfamily protein: ChIP-seq (seedling)
- AT2G20400, myb-like HTH transcriptional regulator family protein: ChIP-seq (seedling)
- AT2G20410, RNA-binding ASCH domain protein: ChIP-seq (seedling)
- AT2G20440, Ypt/Rab-GAP domain of gyp1p superfamily protein: ChIP-seq (seedling)
- AT2G20450, Ribosomal protein L14: ChIP-seq (seedling)
- AT2G20480, uncharacterized protein: ChIP-seq (seedling)
- NOP10 (AT2G20490), nucleolar RNA-binding Nop10p family protein: ChIP-seq (seedling)
- AT2G20515, pollen Ole e I family allergen protein: ChIP-seq (seedling)
- MEF21 (AT2G20540), mitochondrial editing factor 21: ChIP-seq (seedling)
- AT2G20550, HSP40/DnaJ peptide-binding protein: ChIP-seq (seedling)
- AT2G20562, taximin: ChIP-seq (seedling)
- AT2G20625, hypothetical protein (DUF626): ChIP-seq (seedling)
- PIA1 (AT2G20630), Ankyrin repeat family protein: ChIP-seq (seedling)
- AT2G20635, protein kinase and Mad3-BUB1-I domain-containing protein: ChIP-seq (seedling)
- MAN2 (AT2G20680), Glycosyl hydrolase superfamily protein: ChIP-seq (seedling)
- EXPB1 (AT2G20750), expansin B1: ChIP-seq (seedling)
- GCL2 (AT2G20770), GCR2-like 2: ChIP-seq (seedling)
- AT2G20784, uncharacterized protein: ChIP-seq (seedling)
- AT2G20830, folic acid binding / transferase: ChIP-seq (seedling)
- AT2G20835, uncharacterized protein: ChIP-seq (seedling)
- SRF1 (AT2G20850), STRUBBELIG-receptor family 1: ChIP-seq (seedling)
- PSB29 (AT2G20890), photosystem II reaction center PSB29 protein: ChIP-seq (seedling)
- AT2G20920, chaperone (DUF3353): ChIP-seq (seedling)
- AT2G20930, SNARE-like superfamily protein: ChIP-seq (seedling)
- MCM10 (AT2G20980), minichromosome maintenance 10: ChIP-seq (seedling)
- XCT (AT2G21150), XAP5 family protein: ChIP-seq (seedling)
- AT2G21250, NAD(P)-linked oxidoreductase superfamily protein: ChIP-seq (seedling)
- UFD1 (AT2G21270), ubiquitin fusion degradation 1: ChIP-seq (seedling)
- SULA (AT2G21280), NAD(P)-binding Rossmann-fold superfamily protein: ChIP-seq (seedling)
- XK-1 (AT2G21370), xylulose kinase-1: ChIP-seq (seedling)
- AT2G21430, Papain family cysteine protease: ChIP-seq (seedling)
- AT2G21500, RING/U-box superfamily protein: ChIP-seq (seedling)
- AT2G21640, marker for oxidative stress response protein: ChIP-seq (seedling)
- GRP7 (AT2G21660), cold, circadian rhythm, and rna binding 2: ChIP-seq (seedling)
- AT2G21830, Cysteine/Histidine-rich C1 domain family protein: ChIP-seq (seedling)
- AT2G21840, Cysteine/Histidine-rich C1 domain family protein: ChIP-seq (seedling)
- SKIP6 (AT2G21950), SKP1 interacting partner 6: ChIP-seq (seedling)
- AT2G21960, uncharacterized protein: ChIP-seq (seedling)
- AT2G22080, uncharacterized protein: ChIP-seq (seedling)
- UBA1A (AT2G22090), RNA-binding (RRM/RBD/RNP motifs) family protein: ChIP-seq (seedling)
- CSI1 (AT2G22125), binding protein: ChIP-seq (seedling)
- EME1B (AT2G22140), essential meiotic endonuclease 1B: ChIP-seq (seedling)
- AAT (AT2G22250), aspartate aminotransferase: ChIP-seq (seedling)
- ALKBH2 (AT2G22260), oxidoreductase, 2OG-Fe(II) oxygenase family protein: ChIP-seq (seedling)
- RABH1d (AT2G22290), RAB GTPase homolog H1D: ChIP-seq (seedling)
- CYP79B3 (AT2G22330), cytochrome P450, family 79, subfamily B, polypeptide 3: ChIP-seq (seedling)
- AT2G22400, S-adenosyl-L-methionine-dependent methyltransferases superfamily protein: ChIP-seq (seedling)
- AT2G22530, Alkaline-phosphatase-like family protein: ChIP-seq (seedling)
- NIC1 (AT2G22570), nicotinamidase 1: ChIP-seq (seedling)
- AT2G22650, FAD-dependent oxidoreductase family protein: ChIP-seq (seedling)
- AT2G22660, DNA-binding protein, putative (duplicated DUF1399): ChIP-seq (seedling)
- MIR405a (AT2G22668), ncRNA: ChIP-seq (seedling)
- NAGS1 (AT2G22910), N-acetyl-l-glutamate synthase 1: ChIP-seq (seedling)
- SCPL11 (AT2G22970), serine carboxypeptidase-like 11: ChIP-seq (seedling)
- SNG1 (AT2G22990), sinapoylglucose 1: ChIP-seq (seedling)
- CKA3 (AT2G23080), Protein kinase superfamily protein: ChIP-seq (seedling)
- AT2G23100, Cysteine/Histidine-rich C1 domain family protein: ChIP-seq (seedling)
- AT2G23120, Late embryogenesis abundant protein, group 6: ChIP-seq (seedling)
- GH3.3 (AT2G23170), Auxin-responsive GH3 family protein: ChIP-seq (seedling)
- CYP96A1 (AT2G23180), cytochrome P450, family 96, subfamily A, polypeptide 1: ChIP-seq (seedling)
- AT2G23348, uncharacterized protein: ChIP-seq (seedling)
- PAB4 (AT2G23350), poly(A) binding protein 4: ChIP-seq (seedling)
- AT2G23370, cyclin delta-3: ChIP-seq (seedling)
- CLF (AT2G23380), SET domain-containing protein: ChIP-seq (seedling)
- AT2G23390, acyl-CoA: ChIP-seq (seedling)
- LYK4 (AT2G23770), protein kinase family protein / peptidoglycan-binding LysM domain-containing protein: ChIP-seq (seedling)
- AT2G23820, Metal-dependent phosphohydrolase: ChIP-seq (seedling)
- AT2G23890, HAD-superfamily hydrolase, subfamily IG, 5'-nucleotidase: ChIP-seq (seedling)
- ASG1 (AT2G24100), ATP-dependent DNA helicase: ChIP-seq (seedling)
- AT2G24130, Leucine-rich receptor-like protein kinase family protein: ChIP-seq (seedling)
- HHP3 (AT2G24150), heptahelical protein 3: ChIP-seq (seedling)
- AT2G24240, BTB/POZ domain with WD40/YVTN repeat-like protein: ChIP-seq (seedling)
- AT2G24290, ubiquitin-associated protein (DUF1068): ChIP-seq (seedling)
- RPA2 (AT2G24490), replicon protein A2: ChIP-seq (seedling)
- AT2G24580, FAD-dependent oxidoreductase family protein: ChIP-seq (seedling)
- AT2G24600, Ankyrin repeat family protein: ChIP-seq (seedling)
- AT2G24650, B3 domain-containing protein REM13: ChIP-seq (seedling)
- AT2G24960, Myb/SANT-like DNA-binding domain protein: ChIP-seq (seedling)
- AT2G25050, actin-binding FH2 (formin 2) family protein: ChIP-seq (seedling)
- AT2G25052: ChIP-seq (seedling)
- RR12 (AT2G25180), response regulator 12: ChIP-seq (seedling)
- AT2G25210, Ribosomal protein L39 family protein: ChIP-seq (seedling)
- AT2G25250, serine/arginine repetitive matrix-like protein: ChIP-seq (seedling)
- AT2G25260, Hyp O-arabinosyltransferase-like protein: ChIP-seq (seedling)
- AT2G25280, AmmeMemoRadiSam system protein B: ChIP-seq (seedling)
- AT2G25355, PNAS-3-like protein: ChIP-seq (seedling)
- AT2G25570, binding protein: ChIP-seq (seedling)
- AT2G25605, DNA-directed RNA polymerase subunit beta: ChIP-seq (seedling)
- AT2G25610, ATPase, F0/V0 complex, subunit C protein: ChIP-seq (seedling)
- AT2G25625, histone deacetylase-like protein: ChIP-seq (seedling)
- emb2410 (AT2G25660), embryo defective 2410: ChIP-seq (seedling)
- AT2G25690, DUF581 family protein, putative (DUF581): ChIP-seq (seedling)
- HCS1 (AT2G25710), holocarboxylase synthase 1: ChIP-seq (seedling)
- AT2G25737, Sulfite exporter TauE/SafE family protein: ChIP-seq (seedling)
- AT2G25830, YebC-like protein: ChIP-seq (seedling)
- AT2G25870, haloacid dehalogenase-like hydrolase family protein: ChIP-seq (seedling)
- AT2G25964, uncharacterized protein: ChIP-seq (seedling)
- BRIZ2 (AT2G26000), zinc finger (C3HC4-type RING finger) family protein: ChIP-seq (seedling)
- AT2G26050, hypothetical protein (DUF1644): ChIP-seq (seedling)
- emb1345 (AT2G26060), Transducin/WD40 repeat-like superfamily protein: ChIP-seq (seedling)
- CYP711A1 (AT2G26170), cytochrome P450, family 711, subfamily A, polypeptide 1: ChIP-seq (seedling)
- AT2G26190, calmodulin-binding family protein: ChIP-seq (seedling)
- AT2G26240, Transmembrane proteins 14C: ChIP-seq (seedling)
- SMU2 (AT2G26460), RED family protein: ChIP-seq (seedling)
- AT2G26520, uncharacterized protein: ChIP-seq (seedling)
- SPX2 (AT2G26660), SPX domain-containing protein 2 (SPX2): ChIP-seq (seedling)
- TED4 (AT2G26670), Plant heme oxygenase (decyclizing) family protein: ChIP-seq (seedling)
- AT2G26690, Major facilitator superfamily protein: ChIP-seq (seedling)
- SCAB1 (AT2G26770), plectin-like protein: ChIP-seq (seedling)
- AT2G26780, ARM repeat superfamily protein: ChIP-seq (seedling)
- EIL1 (AT2G27050), ETHYLENE-INSENSITIVE3-like 1: ChIP-seq (seedling)
- AT2G27080, Late embryogenesis abundant (LEA) hydroxyproline-rich glycoprotein family: ChIP-seq (seedling)
- SE (AT2G27100), C2H2 zinc-finger protein SERRATE (SE): ChIP-seq (seedling)
- FRS3 (AT2G27110), FAR1-related sequence 3: ChIP-seq (seedling)
- TIL2 (AT2G27120), DNA polymerase epsilon catalytic subunit: ChIP-seq (seedling)
- AT2G27389, uncharacterized protein: ChIP-seq (seedling)
- TAS1A (AT2G27400), ncRNA: ChIP-seq (seedling)
- AT2G27420, Cysteine proteinases superfamily protein: ChIP-seq (seedling)
- NF-YB11 (AT2G27470), nuclear factor Y, subunit B11: ChIP-seq (seedling)
- AT2G27480, Calcium-binding EF-hand family protein: ChIP-seq (seedling)
- AT2G27660, Cysteine/Histidine-rich C1 domain family protein: ChIP-seq (seedling)
- AT2G27775, PPR containing protein: ChIP-seq (seedling)
- PD1 (AT2G27820), prephenate dehydratase 1: ChIP-seq (seedling)
- AT2G27950, Ring/U-Box superfamily protein: ChIP-seq (seedling)
- AT2G28080, UDP-Glycosyltransferase superfamily protein: ChIP-seq (seedling)
- ARF10 (AT2G28350), auxin response factor 10: ChIP-seq (seedling)
- AT2G28390, SAND family protein: ChIP-seq (seedling)
- AT2G28570, uncharacterized protein: ChIP-seq (seedling)
- PUB12 (AT2G28830), armadillo/beta-catenin repeat protein: ChIP-seq (seedling)
- CYP710A3 (AT2G28850), cytochrome P450, family 710, subfamily A, polypeptide 3: ChIP-seq (seedling)
- CXIP4 (AT2G28910), CAX interacting protein 4: ChIP-seq (seedling)
- AT2G28940, Protein kinase superfamily protein: ChIP-seq (seedling)
- EXPA6 (AT2G28950), expansin A6: ChIP-seq (seedling)
- ftsh3 (AT2G29080), FTSH protease 3: ChIP-seq (seedling)
- AT2G29170, NAD(P)-binding Rossmann-fold superfamily protein: ChIP-seq (seedling)
- PUM2 (AT2G29190), pumilio 2: ChIP-seq (seedling)
- AT2G29210, splicing factor PWI domain-containing protein: ChIP-seq (seedling)
- GSTU7 (AT2G29420), glutathione S-transferase tau 7: ChIP-seq (seedling)
- GSTU3 (AT2G29470), glutathione S-transferase tau 3: ChIP-seq (seedling)
- GSTU1 (AT2G29490), glutathione S-transferase TAU 1: ChIP-seq (seedling)
- AT2G29510, hypothetical protein (DUF3527): ChIP-seq (seedling)
- ENOC (AT2G29560), cytosolic enolase: ChIP-seq (seedling)
- AT2G29628, uncharacterized protein: ChIP-seq (seedling)
- JOSL (AT2G29640), JOSEPHIN-like protein: ChIP-seq (seedling)
- ASA2 (AT2G29690), anthranilate synthase 2: ChIP-seq (seedling)
- UGT71C2 (AT2G29740), UDP-glucosyl transferase 71C2: ChIP-seq (seedling)
- ABCG31 (AT2G29940), pleiotropic drug resistance 3: ChIP-seq (seedling)
- AT2G30000, PHF5-like protein: ChIP-seq (seedling)
- AT2G30050, transducin family protein / WD-40 repeat family protein: ChIP-seq (seedling)
- WRKY25 (AT2G30250), WRKY DNA-binding protein 25: ChIP-seq (seedling)
- U2B'' (AT2G30260), U2 small nuclear ribonucleoprotein B: ChIP-seq (seedling)
- AT2G30320, Pseudouridine synthase family protein: ChIP-seq (seedling)
- OFP17 (AT2G30395), ovate family protein 17: ChIP-seq (seedling)
- AT2G30430, uncharacterized protein: ChIP-seq (seedling)
- HSI2 (AT2G30470), B3 domain-containing transcription repressor VAL1: ChIP-seq (seedling)
- C4H (AT2G30490), cinnamate-4-hydroxylase: ChIP-seq (seedling)
- AT2G30505, Late embryogenesis abundant (LEA) hydroxyproline-rich glycoprotein family: ChIP-seq (seedling)
- AT2G30530, zinc finger CCCH domain protein: ChIP-seq (seedling)
- LGT5 (AT2G30575), los glycosyltransferase 5: ChIP-seq (seedling)
- DRIP2 (AT2G30580), DREB2A-interacting protein 2: ChIP-seq (seedling)
- AT2G30780, Tetratricopeptide repeat (TPR)-like superfamily protein: ChIP-seq (seedling)
- SWAP70 (AT2G30880), Pleckstrin homology (PH) domain-containing protein: ChIP-seq (seedling)
- AT2G30930, uncharacterized protein: ChIP-seq (seedling)
- AT2G30960, myosin-M heavy chain-like protein: ChIP-seq (seedling)
- SKdZeta (AT2G30980), SHAGGY-related protein kinase dZeta: ChIP-seq (seedling)
- AT2G30985, uncharacterized protein: ChIP-seq (seedling)
- AT2G31150, ATP binding / ATPase: ChIP-seq (seedling)
- ADF6 (AT2G31200), actin depolymerizing factor 6: ChIP-seq (seedling)
- CPUORF7 (AT2G31280), transcription factor bHLH155-like protein: ChIP-seq (seedling)
- AT2G31335, uncharacterized protein: ChIP-seq (seedling)
- GLX2-5 (AT2G31350), glyoxalase 2-5: ChIP-seq (seedling)
- GUN1 (AT2G31400), s uncoupled 1: ChIP-seq (seedling)
- AT2G31610, Ribosomal protein S3 family protein: ChIP-seq (seedling)
- AT2G31710, Vacuolar ATPase assembly integral membrane protein VMA21-like domain-containing protein: ChIP-seq (seedling)
- AT2G31800, Integrin-linked protein kinase family: ChIP-seq (seedling)
- AT2G31810, ACT domain-containing small subunit of acetolactate synthase protein: ChIP-seq (seedling)
- TEJ (AT2G31870), Poly (ADP-ribose) glycohydrolase (PARG): ChIP-seq (seedling)
- AT2G31945, uncharacterized protein: ChIP-seq (seedling)
- RAD50 (AT2G31970), DNA repair-recombination protein (RAD50): ChIP-seq (seedling)
- AT2G32070, Polynucleotidyl transferase, ribonuclease H-like superfamily protein: ChIP-seq (seedling)
- PUR ALPHA-1 (AT2G32080), purin-rich alpha 1: ChIP-seq (seedling)
- PTAC18 (AT2G32180), plastid transcriptionally active 18: ChIP-seq (seedling)
- AT2G32320, tRNAHis guanylyltransferase: ChIP-seq (seedling)
- AT2G32520, alpha/beta-Hydrolases superfamily protein: ChIP-seq (seedling)
- CB5-B (AT2G32720), cytochrome B5 isoform B: ChIP-seq (seedling)
- AT2G32760, UV radiation resistance-associated protein: ChIP-seq (seedling)
- SUMO5 (AT2G32765), small ubiquitinrelated modifier 5: ChIP-seq (seedling)
- AUG2 (AT2G32980), HAUS augmin-like complex subunit: ChIP-seq (seedling)
- AT2G33000, ubiquitin-associated (UBA)/TS-N domain-containing protein-like protein: ChIP-seq (seedling)
- PKT3 (AT2G33150), peroxisomal 3-ketoacyl-CoA thiolase 3: ChIP-seq (seedling)
- AT2G33490, hydroxyproline-rich glycoprotein family protein: ChIP-seq (seedling)
- BBX12 (AT2G33500), B-box type zinc finger protein with CCT domain-containing protein: ChIP-seq (seedling)
- AT2G33510, ATP-dependent RNA helicase: ChIP-seq (seedling)
- CPL3 (AT2G33540), C-terminal domain phosphatase-like 3: ChIP-seq (seedling)
- BUBR1 (AT2G33560), BUB1-related (BUB1: budding uninhibited by benzymidazol 1): ChIP-seq (seedling)
- GALS1 (AT2G33570), glycosyltransferase family protein (DUF23): ChIP-seq (seedling)
- AT2G33585, subtilisin-like protease: ChIP-seq (seedling)
- CRL1 (AT2G33590), NAD(P)-binding Rossmann-fold superfamily protein: ChIP-seq (seedling)
- PP2CG1 (AT2G33700), Protein phosphatase 2C family protein: ChIP-seq (seedling)
- AT2G33730, P-loop containing nucleoside triphosphate hydrolases superfamily protein: ChIP-seq (seedling)
- FES1 (AT2G33835), Zinc finger C-x8-C-x5-C-x3-H type family protein: ChIP-seq (seedling)
- AT2G34050, ATP synthase F1 complex assembly factor: ChIP-seq (seedling)
- LHB1B1 (AT2G34430), light-harvesting chlorophyll-protein complex II subunit B1: ChIP-seq (seedling)
- AT2G34510, choice-of-anchor C domain protein, putative (Protein of unknown function, DUF642): ChIP-seq (seedling)
- AT2G34580, cytomegalovirus UL139 protein: ChIP-seq (seedling)
- AT2G34610, cotton fiber protein: ChIP-seq (seedling)
- ACD11 (AT2G34690), Glycolipid transfer protein (GLTP) family protein: ChIP-seq (seedling)
- NF-YA4 (AT2G34720), nuclear factor Y, subunit A4: ChIP-seq (seedling)
- AT2G34730, myosin heavy chain-like protein: ChIP-seq (seedling)
- AT2G34840, Coatomer epsilon subunit: ChIP-seq (seedling)
- EDA3 (AT2G34860), DnaJ/Hsp40 cysteine-rich domain superfamily protein: ChIP-seq (seedling)
- TO1 (AT2G35010), thioredoxin O1: ChIP-seq (seedling)
- AT2G35120, Single hybrid motif superfamily protein: ChIP-seq (seedling)
- AT2G35290, uncharacterized protein: ChIP-seq (seedling)
- AT2G35330, RING/U-box superfamily protein: ChIP-seq (seedling)
- AT2G35410, RNA-binding (RRM/RBD/RNP motifs) family protein: ChIP-seq (seedling)
- SKL2 (AT2G35500), shikimate kinase like 2: ChIP-seq (seedling)
- DAD2 (AT2G35520), Defender against death (DAD family) protein: ChIP-seq (seedling)
- AT2G35605, SWIB/MDM2 domain superfamily protein: ChIP-seq (seedling)
- MOR1 (AT2G35630), ARM repeat superfamily protein: ChIP-seq (seedling)
- AT2G35750, uncharacterized protein: ChIP-seq (seedling)
- scpl26 (AT2G35780), serine carboxypeptidase-like 26: ChIP-seq (seedling)
- AT2G35820, ureidoglycolate hydrolase: ChIP-seq (seedling)
- EDA12 (AT2G35950), embryo sac development arrest 12: ChIP-seq (seedling)
- EMB3114 (AT2G36000), Mitochondrial transcription termination factor family protein: ChIP-seq (seedling)
- TIM44-2 (AT2G36070), translocase inner membrane subunit 44-2: ChIP-seq (seedling)
- AT2G36140, tRNA-Asn: ChIP-seq (seedling)
- AT2G36160, Ribosomal protein S11 family protein: ChIP-seq (seedling)
- AT2G36200, P-loop containing nucleoside triphosphate hydrolases superfamily protein: ChIP-seq (seedling)
- ABI5 (AT2G36270), Basic-leucine zipper (bZIP) transcription factor family protein: ChIP-seq (seedling)
- AT2G36300, Integral membrane Yip1 family protein: ChIP-seq (seedling)
- FACE2 (AT2G36305), farnesylated protein-converting enzyme 2: ChIP-seq (seedling)
- AT2G36350, Protein kinase superfamily protein: ChIP-seq (seedling)
- AT2G36370, ubiquitin-protein ligase: ChIP-seq (seedling)
- AT2G36485: ChIP-seq (seedling)
- AT2G36600, tRNA-Arg: ChIP-seq (seedling)
- RPL24A (AT2G36620), ribosomal protein L24: ChIP-seq (seedling)
- AT2G36690, 2-oxoglutarate (2OG) and Fe(II)-dependent oxygenase superfamily protein: ChIP-seq (seedling)
- AT2G36810, ARM repeat superfamily protein: ChIP-seq (seedling)
- RAX2 (AT2G36890), Duplicated homeodomain-like superfamily protein: ChIP-seq (seedling)
- TRFL8 (AT2G37025), TRF-like 8: ChIP-seq (seedling)
- AT2G37050, Leucine-rich repeat protein kinase family protein: ChIP-seq (seedling)
- AT2G37110, PLAC8 family protein: ChIP-seq (seedling)
- AT2G37150, RING/U-box superfamily protein: ChIP-seq (seedling)
- AT2G37160, Transducin/WD40 repeat-like superfamily protein: ChIP-seq (seedling)
- AT2G37195, acyl-CoA-binding domain protein: ChIP-seq (seedling)
- AT2G37230, Tetratricopeptide repeat (TPR)-like superfamily protein: ChIP-seq (seedling)
- TTG2 (AT2G37260), WRKY family transcription factor family protein: ChIP-seq (seedling)
- RPS5B (AT2G37270), ribosomal protein 5B: ChIP-seq (seedling)
- AT2G37320, Tetratricopeptide repeat (TPR)-like superfamily protein: ChIP-seq (seedling)
- ZAT11 (AT2G37430), C2H2 and C2HC zinc fingers superfamily protein: ChIP-seq (seedling)
- AT2G37470, Histone superfamily protein: ChIP-seq (seedling)
- AT2G37478: ChIP-seq (seedling)
- AT2G37480, uncharacterized protein: ChIP-seq (seedling)
- SLT1 (AT2G37570), HSP20-like chaperones superfamily protein: ChIP-seq (seedling)
- FHY1 (AT2G37678), far-red elongated hypocotyl 1: ChIP-seq (seedling)
- RLK (AT2G37710), receptor-like kinase: ChIP-seq (seedling)
- emb1513 (AT2G37920), copper ion transmembrane transporter: ChIP-seq (seedling)
- AT2G38010, Neutral/alkaline non-lysosomal ceramidase: ChIP-seq (seedling)
- PHT4;2 (AT2G38060), phosphate transporter 4;2: ChIP-seq (seedling)
- AT2G38070, LOW protein: UPF0503-like protein, putative (DUF740): ChIP-seq (seedling)
- AT2G38304: ChIP-seq (seedling)
- PYL4 (AT2G38310), PYR1-like 4: ChIP-seq (seedling)
- AT2G38410, ENTH/VHS/GAT family protein: ChIP-seq (seedling)
- AT2G38420, Pentatricopeptide repeat (PPR) superfamily protein: ChIP-seq (seedling)
- AT2G38450, Sel1 repeat protein: ChIP-seq (seedling)
- AT2G38500, 2-oxoglutarate (2OG) and Fe(II)-dependent oxygenase superfamily protein: ChIP-seq (seedling)
- PECT1 (AT2G38670), phosphorylethanolamine cytidylyltransferase 1: ChIP-seq (seedling)
- AT2G38790, uncharacterized protein: ChIP-seq (seedling)
- AT2G38800, Plant calmodulin-binding protein-like protein: ChIP-seq (seedling)
- AT2G38820, DNA-directed RNA polymerase subunit beta-beta protein, putative (DUF506): ChIP-seq (seedling)
- AT2G39000, Acyl-CoA N-acyltransferases (NAT) superfamily protein: ChIP-seq (seedling)
- WTF9 (AT2G39120), Ubiquitin carboxyl-terminal hydrolase family protein: ChIP-seq (seedling)
- MLO12 (AT2G39200), Seven transmembrane MLO family protein: ChIP-seq (seedling)
- AT2G39260, regulator of nonsense transcripts UPF2: ChIP-seq (seedling)
- AT2G39270, P-loop containing nucleoside triphosphate hydrolases superfamily protein: ChIP-seq (seedling)
- SAC3A (AT2G39340), SAC3/GANP/Nin1/mts3/eIF-3 p25 family: ChIP-seq (seedling)
- AT2G39410, alpha/beta-Hydrolases superfamily protein: ChIP-seq (seedling)
- AT2G39420, alpha/beta-Hydrolases superfamily protein: ChIP-seq (seedling)
- AT2G39445, Phosphatidylinositol N-acetylglucosaminyltransferase, GPI19/PIG-P subunit: ChIP-seq (seedling)
- AT2G39490, F-box family protein: ChIP-seq (seedling)
- AT2G39500, hexose transporter: ChIP-seq (seedling)
- PGGT-I (AT2G39550), Prenyltransferase family protein: ChIP-seq (seedling)
- AT2G39580, zinc finger C3H1 domain protein: ChIP-seq (seedling)
- AT2G39670, Radical SAM superfamily protein: ChIP-seq (seedling)
- TAS2 (AT2G39681), ncRNA: ChIP-seq (seedling)
- AT2G39690, ternary complex factor MIP1 leucine-zipper protein (Protein of unknown function, DUF547): ChIP-seq (seedling)
- CYT1 (AT2G39770), Glucose-1-phosphate adenylyltransferase family protein: ChIP-seq (seedling)
- HOS1 (AT2G39810), ubiquitin-protein ligase: ChIP-seq (seedling)
- AT2G39910, ARM repeat superfamily protein: ChIP-seq (seedling)
- AT2G39950, flocculation protein: ChIP-seq (seedling)
- ELF4 (AT2G40080), EARLY FLOWERING-like protein (DUF1313): ChIP-seq (seedling)
- AT2G40113, Pollen Ole e 1 allergen and extensin family protein: ChIP-seq (seedling)
- AT2G40120, Protein kinase superfamily protein: ChIP-seq (seedling)
- PP2C5 (AT2G40180), phosphatase 2C5: ChIP-seq (seedling)
- PYL6 (AT2G40330), PYR1-like 6: ChIP-seq (seedling)
- DREB2C (AT2G40340), Integrase-type DNA-binding superfamily protein: ChIP-seq (seedling)
- AT2G40480, WEB family protein (DUF827): ChIP-seq (seedling)
- ETG1 (AT2G40550), E2F target protein 1 (ETG1): ChIP-seq (seedling)
- AT2G40620, Basic-leucine zipper (bZIP) transcription factor family protein: ChIP-seq (seedling)
- AT2G40700, P-loop containing nucleoside triphosphate hydrolases superfamily protein: ChIP-seq (seedling)
- WRKY54 (AT2G40750), WRKY DNA-binding protein 54: ChIP-seq (seedling)
- CXXS2 (AT2G40790), C-terminal cysteine residue is changed to a serine 2: ChIP-seq (seedling)
- AT2G40800, import inner membrane translocase subunit: ChIP-seq (seedling)
- ATG18C (AT2G40810), autophagy-like protein: ChIP-seq (seedling)
- AT2G40820, stomatal closure actin-binding-like protein: ChIP-seq (seedling)
- AT2G40860, protein kinase family protein / protein phosphatase 2C (PP2C) family protein: ChIP-seq (seedling)
- CYSA (AT2G40880), cystatin A: ChIP-seq (seedling)
- AT2G40925, F-box and associated interaction domains-containing protein: ChIP-seq (seedling)
- BZIP17 (AT2G40950), Basic-leucine zipper (bZIP) transcription factor family protein: ChIP-seq (seedling)
- AT2G41080, pentatricopeptide (PPR) repeat protein: ChIP-seq (seedling)
- AT2G41090, Calcium-binding EF-hand family protein: ChIP-seq (seedling)
- AT2G41190, Transmembrane amino acid transporter family protein: ChIP-seq (seedling)
- RR3 (AT2G41310), response regulator 3: ChIP-seq (seedling)
- AT2G41550, Rho termination factor: ChIP-seq (seedling)
- TFIIB (AT2G41630), transcription factor IIB: ChIP-seq (seedling)
- NTRC (AT2G41680), NADPH-dependent thioredoxin reductase C: ChIP-seq (seedling)
- AT2G41710, Integrase-type DNA-binding superfamily protein: ChIP-seq (seedling)
- AT2G41750, DTW domain-containing protein: ChIP-seq (seedling)
- AT2G41760, amino-terminal glutamine amidohydrolase: ChIP-seq (seedling)
- AT2G41870, Remorin family protein: ChIP-seq (seedling)
- AT2G41990, late embryogenesis abundant protein: ChIP-seq (seedling)
- AT2G42005, Transmembrane amino acid transporter family protein: ChIP-seq (seedling)
- AT2G42020, tRNA-Ser: ChIP-seq (seedling)
- NUDX23 (AT2G42070), nudix hydrolase homolog 23: ChIP-seq (seedling)
- AT2G42110, uncharacterized protein: ChIP-seq (seedling)
- AT2G42130, Plastid-lipid associated protein PAP / fibrillin family protein: ChIP-seq (seedling)
- BRIZ1 (AT2G42160), zinc finger (ubiquitin-hydrolase) domain-containing protein: ChIP-seq (seedling)
- AT2G42190, rho GTPase-activating gacO-like protein: ChIP-seq (seedling)
- AT2G42230, C-CAP/cofactor C-like domain-containing protein: ChIP-seq (seedling)
- UVI4 (AT2G42260), uv-b-insensitive 4: ChIP-seq (seedling)
- AT2G42300, basic helix-loop-helix (bHLH) DNA-binding superfamily protein: ChIP-seq (seedling)
- AT2G42330, GC-rich sequence DNA-binding factor-like protein with Tuftelin interacting domain-containing protein: ChIP-seq (seedling)
- AT2G42370, uncharacterized protein: ChIP-seq (seedling)
- AT2G42395, uncharacterized protein: ChIP-seq (seedling)
- AT2G42425, ncRNA: ChIP-seq (seedling)
- AT2G42485, ncRNA: ChIP-seq (seedling)
- PP2A-3 (AT2G42500), protein phosphatase 2A-3: ChIP-seq (seedling)
- AT2G42510, survival motor neuron interacting protein: ChIP-seq (seedling)
- COR15A (AT2G42540), cold-regulated 15a: ChIP-seq (seedling)
- AT2G42560, late embryogenesis abundant domain-containing protein / LEA domain-containing protein: ChIP-seq (seedling)
- GRF9 (AT2G42590), general regulatory factor 9: ChIP-seq (seedling)
- AT2G42700, vesicle docking protein: ChIP-seq (seedling)
- AT2G42720, FBD, F-box, Skp2-like and Leucine Rich Repeat domains containing protein: ChIP-seq (seedling)
- AT2G42750, DNAJ heat shock N-terminal domain-containing protein: ChIP-seq (seedling)
- AT2G42770, Peroxisomal membrane 22 kDa (Mpv17/PMP22) family protein: ChIP-seq (seedling)
- AT2G42780, transcription elongation factor B polypeptide: ChIP-seq (seedling)
- CSY3 (AT2G42790), citrate synthase 3: ChIP-seq (seedling)
- RLP29 (AT2G42800), receptor like protein 29: ChIP-seq (seedling)
- AT2G42940, Putative AT-hook DNA-binding family protein: ChIP-seq (seedling)
- AT2G42950, Magnesium transporter CorA-like family protein: ChIP-seq (seedling)
- AT2G42980, Eukaryotic aspartyl protease family protein: ChIP-seq (seedling)
- NPG1 (AT2G43040), tetratricopeptide repeat (TPR)-containing protein: ChIP-seq (seedling)
- AT2G43110, U3 containing 90S pre-ribosomal complex subunit: ChIP-seq (seedling)
- AT2G43270, F-box and associated interaction domains-containing protein: ChIP-seq (seedling)
- GPX3 (AT2G43350), glutathione peroxidase 3: ChIP-seq (seedling)
- BIO2 (AT2G43360), Radical SAM superfamily protein: ChIP-seq (seedling)
- AT2G43370, RNA-binding (RRM/RBD/RNP motifs) family protein: ChIP-seq (seedling)
- AT2G43375, ncRNA: ChIP-seq (seedling)
- AT2G43390, uncharacterized protein: ChIP-seq (seedling)
- ETFQO (AT2G43400), electron-transfer flavoprotein:ubiquinone oxidoreductase: ChIP-seq (seedling)
- AT2G43560, FKBP-like peptidyl-prolyl cis-trans isomerase family protein: ChIP-seq (seedling)
- AT2G43630, nucleusenvelope protein: ChIP-seq (seedling)
- AT2G43720, FAM136A-like protein (DUF842): ChIP-seq (seedling)
- AT2G43760, molybdopterin biosynthesis MoaE family protein: ChIP-seq (seedling)
- UGT74F2 (AT2G43820), UDP-glucosyltransferase 74F2: ChIP-seq (seedling)
- AT2G44040, Dihydrodipicolinate reductase, bacterial/plant: ChIP-seq (seedling)
- ARL (AT2G44080), ARGOS-like protein: ChIP-seq (seedling)
- AT2G44090, Ankyrin repeat family protein: ChIP-seq (seedling)
- MLO15 (AT2G44110), Seven transmembrane MLO family protein: ChIP-seq (seedling)
- AT2G44120, Ribosomal protein L30/L7 family protein: ChIP-seq (seedling)
- AT2G44195, pre-mRNA splicing factor domain-containing protein: ChIP-seq (seedling)
- AT2G44200, pre-mRNA splicing factor domain-containing protein: ChIP-seq (seedling)
- AT2G44380, Cysteine/Histidine-rich C1 domain family protein: ChIP-seq (seedling)
- AT2G44510, CDK inhibitor P21 binding protein: ChIP-seq (seedling)
- AT2G44600, uncharacterized protein: ChIP-seq (seedling)
- RAB6A (AT2G44610), Ras-related small GTP-binding family protein: ChIP-seq (seedling)
- MTACP-1 (AT2G44620), mitochondrial acyl carrier protein 1: ChIP-seq (seedling)
- AT2G44630, Galactose oxidase/kelch repeat superfamily protein: ChIP-seq (seedling)
- AT2G44640, TRIGALACTOSYLDIACYLGLYCEROL-like protein: ChIP-seq (seedling)
- AT2G44710, RNA-binding (RRM/RBD/RNP motifs) family protein: ChIP-seq (seedling)
- AT2G44730, Alcohol dehydrogenase transcription factor Myb/SANT-like family protein: ChIP-seq (seedling)
- TPK2 (AT2G44750), thiamine pyrophosphokinase 2: ChIP-seq (seedling)
- AT2G44930, transmembrane protein, putative (DUF247): ChIP-seq (seedling)
- HUB1 (AT2G44950), histone mono-ubiquitination 1: ChIP-seq (seedling)
- EMB2766 (AT2G45000), structural constituent of nuclear pore: ChIP-seq (seedling)
- AT2G45023, ncRNA: ChIP-seq (seedling)
- AT2G45030, Translation elongation factor EFG/EF2 protein: ChIP-seq (seedling)
- AT2G45180, Bifunctional inhibitor/lipid-transfer protein/seed storage 2S albumin superfamily protein: ChIP-seq (seedling)
- AT2G45245, ncRNA: ChIP-seq (seedling)
- AT2G45250, integral membrane hemolysin-III-like protein: ChIP-seq (seedling)
- AT2G45260, myosin-4 protein (DUF641): ChIP-seq (seedling)
- GCP1 (AT2G45270), glycoprotease 1: ChIP-seq (seedling)
- RAD51C (AT2G45280), RAS associated with diabetes protein 51C: ChIP-seq (seedling)
- AT2G45300, RNA 3'-terminal phosphate cyclase/enolpyruvate transferase, alpha/beta: ChIP-seq (seedling)
- AT2G45320, polyphosphatidylinositol phosphatase: ChIP-seq (seedling)
- AT2G45460, SMAD/FHA domain-containing protein: ChIP-seq (seedling)
- GRF9 (AT2G45480), growth-regulating factor 9: ChIP-seq (seedling)
- AUR3 (AT2G45490), ataurora3: ChIP-seq (seedling)
- CYP704A2 (AT2G45510), cytochrome P450, family 704, subfamily A, polypeptide 2: ChIP-seq (seedling)
- AT2G45520, coiled-coil protein: ChIP-seq (seedling)
- AT2G45530, RING/U-box superfamily protein: ChIP-seq (seedling)
- AT2G45540, WD-40 repeat family protein / beige-like protein: ChIP-seq (seedling)
- AT2G45590, Protein kinase superfamily protein: ChIP-seq (seedling)
- AT2G45600, alpha/beta-Hydrolases superfamily protein: ChIP-seq (seedling)
- AT2G45670, calcineurin B subunit-like protein: ChIP-seq (seedling)
- AT2G45720, ARM repeat superfamily protein: ChIP-seq (seedling)
- AT2G45750, S-adenosyl-L-methionine-dependent methyltransferases superfamily protein: ChIP-seq (seedling)
- BAP2 (AT2G45760), BON association protein 2: ChIP-seq (seedling)
- PMM (AT2G45790), phosphomannomutase: ChIP-seq (seedling)
- AT2G45820, Remorin family protein: ChIP-seq (seedling)
- AT2G45850, AT hook motif DNA-binding family protein: ChIP-seq (seedling)
- AT2G45860, uncharacterized protein: ChIP-seq (seedling)
- AT2G45870, Bestrophin-like protein: ChIP-seq (seedling)
- SK20 (AT2G45950), SKP1-like 20: ChIP-seq (seedling)
- LCBK2 (AT2G46090), Diacylglycerol kinase family protein: ChIP-seq (seedling)
- KPHMT1 (AT2G46110), ketopantoate hydroxymethyltransferase 1: ChIP-seq (seedling)
- AT2G46120, tRNA-Glu: ChIP-seq (seedling)
- AT2G46170, Reticulon family protein: ChIP-seq (seedling)
- GC4 (AT2G46180), golgin Putative 4: ChIP-seq (seedling)
- AT2G46190, Mitochondrial glycoprotein family protein: ChIP-seq (seedling)
- AT2G46200, U11/U12 small nuclear ribonucleoprotein: ChIP-seq (seedling)
- SLD2 (AT2G46210), Fatty acid/sphingolipid desaturase: ChIP-seq (seedling)
- BAG6 (AT2G46240), BCL-2-associated athanogene 6: ChIP-seq (seedling)
- LRB1 (AT2G46260), BTB/POZ/Kelch-associated protein: ChIP-seq (seedling)
- CRF5 (AT2G46310), cytokinin response factor 5: ChIP-seq (seedling)
- CNGC12 (AT2G46450), cyclic nucleotide-gated channel 12: ChIP-seq (seedling)
- PI4K GAMMA 4 (AT2G46500), phosphoinositide 4-kinase gamma 4: ChIP-seq (seedling)
- ARF11 (AT2G46530), auxin response factor 11: ChIP-seq (seedling)
- AT2G46540, fiber: ChIP-seq (seedling)
- MIR166a (AT2G46685), ncRNA: ChIP-seq (seedling)
- AT2G46900, transcription factor-like protein: ChIP-seq (seedling)
- AT2G46930, Pectinacetylesterase family protein: ChIP-seq (seedling)
- CYP709B2 (AT2G46950), cytochrome P450, family 709, subfamily B, polypeptide 2: ChIP-seq (seedling)
- ASY3 (AT2G46980), asynaptic protein: ChIP-seq (seedling)
- AT2G47010, calcium/calcium/calmodulin-dependent Serine/Threonine-kinase: ChIP-seq (seedling)
- AT2G47150, NAD(P)-binding Rossmann-fold superfamily protein: ChIP-seq (seedling)
- AT2G47200, uncharacterized protein: ChIP-seq (seedling)
- UPB1 (AT2G47270), transcription factor UPBEAT protein: ChIP-seq (seedling)
- POP1 (AT2G47300), ribonuclease Ps: ChIP-seq (seedling)
- AT2G47330, P-loop containing nucleoside triphosphate hydrolases superfamily protein: ChIP-seq (seedling)
- AT2G47485, uncharacterized protein: ChIP-seq (seedling)
- MHX (AT2G47600), magnesium/proton exchanger: ChIP-seq (seedling)
- AT2G47630, alpha/beta-Hydrolases superfamily protein: ChIP-seq (seedling)
- AT2G47680, zinc finger (CCCH type) helicase family protein: ChIP-seq (seedling)
- AT2G47830, Cation efflux family protein: ChIP-seq (seedling)
- AT2G47850, Zinc finger C-x8-C-x5-C-x3-H type family protein: ChIP-seq (seedling)
- AT2G48000, Pentatricopeptide repeat (PPR) superfamily protein: ChIP-seq (seedling)
- AT2G48060, piezo-type mechanosensitive ion channel component: ChIP-seq (seedling)
- RPH1 (AT2G48070), resistance to phytophthora 1: ChIP-seq (seedling)
- HYP1 (AT3G01100), hypothetical protein 1: ChIP-seq (seedling)
- AT3G01160, pre-rRNA-processing ESF1-like protein: ChIP-seq (seedling)
- HB20 (AT3G01220), homeobox protein 20: ChIP-seq (seedling)
- VDAC1 (AT3G01280), voltage dependent anion channel 1: ChIP-seq (seedling)
- AT3G01316, ncRNA: ChIP-seq (seedling)
- DEL3 (AT3G01330), DP-E2F-like protein 3: ChIP-seq (seedling)
- AT3G01345, uncharacterized protein: ChIP-seq (seedling)
- AT3G01360, plant viral-response family protein (DUF716): ChIP-seq (seedling)
- VMA10 (AT3G01390), vacuolar membrane ATPase 10: ChIP-seq (seedling)
- AT3G01400, ARM repeat superfamily protein: ChIP-seq (seedling)
- AT3G01516, uncharacterized protein: ChIP-seq (seedling)
- AT3G01520, Adenine nucleotide alpha hydrolases-like superfamily protein: ChIP-seq (seedling)
- DRH1 (AT3G01540), DEAD box RNA helicase 1: ChIP-seq (seedling)
- AT3G01580, Tetratricopeptide repeat (TPR)-like superfamily protein: ChIP-seq (seedling)
- AT3G01590, Galactose mutarotase-like superfamily protein: ChIP-seq (seedling)
- RGLG1 (AT3G01650), RING domain ligase1: ChIP-seq (seedling)
- AT3G01740, Mitochondrial ribosomal protein L37: ChIP-seq (seedling)
- TPLATE (AT3G01780), ARM repeat superfamily protein: ChIP-seq (seedling)
- AT3G01810, EEIG1/EHBP1 protein amino-terminal domain protein: ChIP-seq (seedling)
- AT3G01820, P-loop containing nucleoside triphosphate hydrolases superfamily protein: ChIP-seq (seedling)
- AT3G01850, Aldolase-type TIM barrel family protein: ChIP-seq (seedling)
- AT3G01920, DHBP synthase RibB-like alpha/beta domain-containing protein: ChIP-seq (seedling)
- AT3G01930, Major facilitator superfamily protein: ChIP-seq (seedling)
- KUP3 (AT3G02050), K+ uptake transporter 3: ChIP-seq (seedling)
- AT3G02080, Ribosomal protein S19e family protein: ChIP-seq (seedling)
- MPPBETA (AT3G02090), Insulinase (Peptidase family M16) protein: ChIP-seq (seedling)
- SP1L3 (AT3G02180), SPIRAL1-like3: ChIP-seq (seedling)
- AT3G02190, Ribosomal protein L39 family protein: ChIP-seq (seedling)
- COBL1 (AT3G02210), COBRA-like protein 1 precursor: ChIP-seq (seedling)
- AT3G02220, small acidic-like protein: ChIP-seq (seedling)
- AT3G02270, Trimeric LpxA-like enzyme: ChIP-seq (seedling)
- AT3G02330, Pentatricopeptide repeat (PPR) superfamily protein: ChIP-seq (seedling)
- AT3G02335, tRNA-Asp: ChIP-seq (seedling)
- AT3G02340, RING/U-box superfamily protein: ChIP-seq (seedling)
- GAUT9 (AT3G02350), galacturonosyltransferase 9: ChIP-seq (seedling)
- AT3G02370, tRNA-splicing endonuclease subunit: ChIP-seq (seedling)
- AT3G02468: ChIP-seq (seedling)
- AT3G02530, TCP-1/cpn60 chaperonin family protein: ChIP-seq (seedling)
- AT3G02630, Plant stearoyl-acyl-carrier-protein desaturase family protein: ChIP-seq (seedling)
- AT3G02640, uncharacterized protein: ChIP-seq (seedling)
- AT3G02650, Tetratricopeptide repeat (TPR)-like superfamily protein: ChIP-seq (seedling)
- NBS1 (AT3G02680), nijmegen breakage syndrome 1: ChIP-seq (seedling)
- TRXF1 (AT3G02730), thioredoxin F-type 1: ChIP-seq (seedling)
- AT3G02790, zinc finger (C2H2 type) family protein: ChIP-seq (seedling)
- VTC4 (AT3G02870), Inositol monophosphatase family protein: ChIP-seq (seedling)
- RPA32B (AT3G02920), Replication protein A, subunit RPA32: ChIP-seq (seedling)
- AT3G03020, uncharacterized protein: ChIP-seq (seedling)
- CSLD3 (AT3G03050), cellulose synthase-like D3: ChIP-seq (seedling)
- AT3G03100, NADH:ubiquinone oxidoreductase, 17.2kDa subunit: ChIP-seq (seedling)
- XPO1B (AT3G03110), exportin 1B: ChIP-seq (seedling)
- AT3G03130, lisH domain-like protein: ChIP-seq (seedling)
- AT3G03170, uncharacterized protein: ChIP-seq (seedling)
- AT3G03210, Pmr5/Cas1p GDSL/SGNH-like acyl-esterase family protein: ChIP-seq (seedling)
- LCAT3 (AT3G03310), lecithin:cholesterol acyltransferase 3: ChIP-seq (seedling)
- AT3G03341, cold-regulated protein: ChIP-seq (seedling)
- AT3G03456: ChIP-seq (seedling)
- RPS2 (AT3G03600), NB-ARC domain-containing disease resistance protein: ChIP-seq (seedling)
- AT3G03610, ELMO/CED-12 family protein: ChIP-seq (seedling)
- AT3G03626: ChIP-seq (seedling)
- SDG20 (AT3G03750), SET domain protein 20: ChIP-seq (seedling)
- AT3G04020, uncharacterized protein: ChIP-seq (seedling)
- AT3G04040, uncharacterized protein: ChIP-seq (seedling)
- AT3G04130, Tetratricopeptide repeat (TPR)-like superfamily protein: ChIP-seq (seedling)
- AT3G04230, Ribosomal protein S5 domain 2-like superfamily protein: ChIP-seq (seedling)
- PTAC3 (AT3G04260), plastid transcriptionally active 3: ChIP-seq (seedling)
- AT3G04500, RNA-binding (RRM/RBD/RNP motifs) family protein: ChIP-seq (seedling)
- FLK (AT3G04610), RNA-binding KH domain-containing protein: ChIP-seq (seedling)
- AT3G04820, Pseudouridine synthase family protein: ChIP-seq (seedling)
- AT3G04854, uncharacterized protein: ChIP-seq (seedling)
- DRT102 (AT3G04880), DNA-damage-repair/toleration protein (DRT102): ChIP-seq (seedling)
- GID1A (AT3G05120), alpha/beta-Hydrolases superfamily protein: ChIP-seq (seedling)
- ERCC1 (AT3G05210), nucleotide repair protein: ChIP-seq (seedling)
- AT3G05220, Heavy metal transport/detoxification superfamily protein: ChIP-seq (seedling)
- RLP30 (AT3G05360), receptor like protein 30: ChIP-seq (seedling)
- RLP31 (AT3G05370), receptor like protein 31: ChIP-seq (seedling)
- ALY2 (AT3G05380), ALWAYS EARLY 2: ChIP-seq (seedling)
- ACBP4 (AT3G05420), acyl-CoA binding protein 4: ChIP-seq (seedling)
- AT3G05430, Tudor/PWWP/MBT superfamily protein: ChIP-seq (seedling)
- RAD9 (AT3G05480), cell cycle checkpoint control protein family: ChIP-seq (seedling)

Regulon: PIF4 regulon
Regulator gene: AT2G43010, phytochrome interacting factor 4
